NEK6 (NIMA related kinase 6)
Homo sapiens, CollecTRI2

Regulator class: candidate transcription cofactor
Content: signed links from curated resources and from text mining of abstracts (ExTRI2); counts in brackets are statements of an increase or a decrease

Activated targets (11):
- STAT3 (signal transducer and activator of transcription 3): ExTRI2 (3 up, 0 down); PMID 37431082, 20595392
- SOD2 (superoxide dismutase 2): ExTRI2; PMID 36672191
- BCL2 (BCL2 apoptosis regulator): ExTRI2; PMID 36672191
- PCNA (proliferating cell nuclear antigen): ExTRI2; PMID 34643969
- NFE2L2 (NFE2 like bZIP transcription factor 2): ExTRI2; PMID 36867206
- PPARGC1A (PPARG coactivator 1 alpha): ExTRI2; PMID 36867206
- SOD1 (superoxide dismutase 1): ExTRI2; PMID 36672191
- PRDX3 (peroxiredoxin 3): ExTRI2; PMID 36672191
- FOXJ2 (forkhead box J2): ExTRI2; PMID 27899381
- GFAP (glial fibrillary acidic protein): ExTRI2; PMID 34643969
- BSG (basigin (Ok blood group)): ExTRI2; PMID 31016558

Repressed targets (3):
- BCAS2 (BCAS2 pre-mRNA processing factor): ExTRI2 (1 up, 1 down); PMID 34663267
- TP53 (tumor protein p53): ExTRI2; PMID 21099361
- CDK1 (cyclin dependent kinase 1): ExTRI2 (1 up, 1 down); PMID 21539811, 25120679

Targets with no sign in the literature, given a positive sign by the database's default rules (3):
- EML4 (EMAP like 4): ExTRI2; PMID 31409757
- HSPA1A (heat shock protein family A (Hsp70) member 1A): ExTRI2; PMID 36867206
- KIF11 (kinesin family member 11): ExTRI2; PMID 19001501
